4-Chloromercuribenzenesulfonate
Homo sapiens, Comparative Toxicogenomics Database, MeSH D002731

4-Chloromercuribenzenesulfonate results in decreased activity of protein:
- AKR1B10 (PMID 23261715)
- AQP1 (PMID 11468359)

4-Chloromercuribenzenesulfonate results in increased activity of protein:
- TRPC5 (PMID 21984481)

Interactions in context:
- 4-Chloromercuribenzenesulfonate inhibits the reaction [SLC16A1 protein results in increased uptake of Lactic Acid] (PMID 15804185)
- 4-Chloromercuribenzenesulfonate inhibits the reaction [SLC5A6 protein results in increased transport of Biotin] (PMID 15561972)
